Drug: Pemetrexed tromethamine (USAN)
KEGG drug D11352

Properties
  Formula: C20H21N5O6. (C4H11NO3)2. 2H2O
  Exact mass: 705.3181
  Mol weight: 705.71

Efficacy
  Antineoplastic, Antimetabolite

Targets
  TYMS
  DHFR
  GART

Pathways of the targets
  Purine metabolism (hsa00230)
  One carbon pool by folate (hsa00670)
  Folate biosynthesis (hsa00790)

Class
  Antineoplastic
  DG02018  Antimetabolite
  DG01978  Folic acid analog

Classification
  USP drug classification > Antineoplastics > Antimetabolites > Pemetrexed
  Drug groups > Antineoplastic > DG02018  Antimetabolite > DG01978  Folic acid analog > DG00682  Pemetrexed
  Drug classes > Antineoplastic > DG02018  Antimetabolite
  Target-based classification of drugs > Enzymes > Oxidoreductases (EC1) > Dihydrofolate reductase > DHFR
  Target-based classification of drugs > Enzymes > Transferases (EC2) > Methyltransferases > TYMS
  Target-based classification of drugs > Enzymes > Ligases (EC6) > GART > GART

Comment
  Chemical structure group: DG00682
  Product (DG00682): D07472<US> D03828<US> D06503<JP/US> D10596<JP/US> D11352<US>

Cross-references
  CAS: 1851348-04-3
  PubChem: 384585330
